# WLL-vs
Type: synthetic organic

Targets:
- Plasmodium falciparum proteasome subunit beta type-5 (inhibitor, inhibition; pIC50 6.1; plasmodium falciparum; PMID 26863983)
- Plasmodium falciparum proteasome subunit beta type-5 (pEC50 8.2; plasmodium falciparum; PMID 30107725)
- proteasome 20S subunit beta 5 [PSMB5] (inhibitor, inhibition; pIC50 6.0; human; PMID 26863983)